Target family: M28: Aminopeptidase Y
Class: enzyme

Members:
1. Folate hydrolase 1B: FOLH1B (folate hydrolase 1B (pseudogene))
2. Folate hydrolase (prostate-specific membrane antigen) 1: FOLH1 (folate hydrolase 1)
3. glutaminyl-peptide cyclotransferase: QPCT (glutaminyl-peptide cyclotransferase)
4. glutaminyl-peptide cyclotransferase like: QPCTL (glutaminyl-peptide cyclotransferase like)
5. N-Acetylated α-linked acidic dipeptidase-like 1: NAALADL1 (N-acetylated alpha-linked acidic dipeptidase like 1)
6. N-Acetylated α-linked acidic dipeptidase 2: NAALAD2 (N-acetylated alpha-linked acidic dipeptidase 2)